# uncharacterized protein
KEGG ortholog K09776

Functional classification:
* KEGG Orthology (KO) > Not Included in Pathway or Brite > Poorly characterized > Function unknown

Genes in model organisms:
* Bacillus subtilis subsp. subtilis 168: ykuK

Cross-references:
* COG: COG1978
